SLBP (stem-loop binding protein)
Signalling relations curated in SPIKE. Organism: Homo sapiens.

- Member of: Capped Intronless Histone pre-mRNA:CBP80:CBP20:SLB (complex)
- Interacts with: ERI1 (IP) [PMID 16189514]; ZNF473 (IP) [PMID 16189514]